Pathway figure: The signaling pathways regulated by phase separation during development
Paper: Phase Separation as a Driver of Stem Cell Organization and Function during Development. Amalia S. Parra, et al. J Dev Biol. 2023 Dec;11(4). PMC10743522, F3
Text mining of the figure suggests these Homo sapiens genes: TEAD1, MYC, CTNNB1, BMP4, NANOG

Caption: Summary of the signaling pathways regulated by phase separation during development. (Left): Hippo signaling pathway regulates cell growth, proliferation, and survival, including in many stem cells. Mechanoregulation, polarity complexes, and GPCR signaling are upstream regulatory signals modulating Hippo activity. Hippo (Mst1/2) signaling is a phosphorylation cascade that inactivates STRIPAK. This leads to the phosphorylation of YAP/TAZ by LATS1/2, thereby preventing the nuclear translocation of the transcriptional regulator. Partitioning of Mst1/2 and STRIPAK to distinct condensates prevents YAP/TAZ phosphorylation, leading to the nuclear translocation and transcriptional activation of target genes. (Right): Wnt signaling also plays a critical role in development and occurs through binding to the frizzled receptor and LRP5/6 co-receptor (‘Active’). Wnt pathway activation is facilitated by the formation of β-catenin signalosome condensates consisting of disheveled, GSK/CK1 kinases, APC, and axin. This complex causes the stabilization of β-catenin by preventing its phosphorylation and allowing its nuclear translocation for the activation of target genes. The absence of Wnt (‘Inactive’) promotes the phosphorylation of β-catenin within distinct condensates containing a destruction complex composed of active GSK/CK1 kinases, APC, axin, and β-catenin. Phosphorylated β-catenin is targeted for proteasomal degradation
